The products of mixed acid fermentation are succinate, lactate, acetate, ethanol, formate, CO2 and H2 gas. The route to succinate originates at the level of phosphoenolpyruvate (PEP); all other compounds are derived from anaerobic dissimilation of pyruvate. Product patters vary considerably, even in the same species, depending on a number of environmental factors, including the oxidation state of the carbon substrate, the extracellular oxidoreduction potential, and the pH of the external environment. For example, the oxidation state dictates the amount of NADH to be recycled and therefore the composition of the excreted fermentation products. The oxidation of glucose (oxidation state 0) into two molecules of pyruvate produces two NADH molecules (4 reducing equivalents). A more reduced sugar alcohol (e.g., sorbitol; oxidation state -1) produces three NADH, while a highly oxidized sugar acid (e.g., glucuronic acid; oxidation state +2) yields no NADH. Thus, to recycle the larger amount of NADH formed during growth on the more reduced sorbitol, cells must excrete more of the highly reduced ethanol (oxidation state -2). In contrast, cells growing on glucuronic acid are redox balanced and thus do not need to produce ethanol. Instead, they can convert more of their pyruvate to acetate (oxidation state 0). Each of fermentation branches accepts different amounts of reducing equivalents: succinate 4[H], ethanol 4[H], lactate 2[H], acetate 0[H], formate 0[H] (White, 2000). Pathways that utilize 4[H] per PEP/pyruvate molecule are particularly valuable, e.g. succinate branch (it is not encoded in this Subsystem, see SS: “TCA Cycle”).

Similarly, external pH influences the composition of excreted products. Near or above pH 7, the predominant products are acetate, ethanol, and formate, with moderate amounts of succinate. As the pH drops, cells produce lactate and formate (instead of acetate), converting formate to H2 and CO2 (Wolfe, 2005)

Pyruvate formate-lyase (PFL) is the key enzyme for mixed acid fermentation. However, Pyruvate:ferredoxin oxidoreductase (PFOR) and even Pyruvate dehydrogenase complex (PDH) (normally operational only under respiratory conditions) can be can be used for pyruvate cleavage in fermentation as well. This was demonstrated, for example, for Leuconostoc mesenteroides and Oenococcus oeni (Wagner et al., 2005) and B. subtilis (Cruz Ramos et al., 2000). Such cases are not reflected in this SS (impossible to predict from genome sequence alone)

These are the curators' notes on the SEED subsystem Fermentations: Mixed acid.